A KEGG ortholog group

Diseases:
  Charcot-Marie-Tooth disease (H00264)
  Dejerine-Sottas disease (H02359)

Functional classification:
  KEGG Orthology (KO) > Brite Hierarchies > Protein families: signaling and cellular processes > Domain-containing proteins not elsewhere classified
  Domain-containing proteins not elsewhere classified > PDZ domain-containing proteins > Other PDZ domain-containing proteins

This ortholog is periaxin.
KEGG ortholog K27395
Symbol: PRX

Genes in model organisms:
  Homo sapiens (human): PRX
  Mus musculus (house mouse): Prx
  Rattus norvegicus (rat): Prx
  Danio rerio (zebrafish): prx

References:
  Boerkoel CF et al. Periaxin mutations cause recessive Dejerine-Sottas neuropathy. Am J Hum Genet 68:325-33 (2001) doi:10.1086/318208
